RhoA signaling pathway

Organism: Homo sapiens
Source: NCI-Nature Pathway Interaction Database rhoa_pathway

Outcomes:
- positive regulation of NF-kappaB transcription factor activity: positive regulators: RhoA/GTP {active}
- actin filament depolymerization: inhibited by: cofilin (CFL1) {inactive, phosphorylated residue}
- actin cytoskeleton organization: positive regulators: PKN2 {active}
- Golgi organization: positive regulators: Citron-N {active}
- cell adhesion mediated by integrin: positive regulators: NHE1 (SLC9A1) {active}
- focal adhesion formation: positive regulators: ERM family {active}
- focal adhesion formation: positive regulators: Vinculin/Talin

Steps (the source gives no order; links and order are inferred where one step's product is used by another):

Reaction 1
ROCK1-ROCK2 → ROCK1-ROCK2 {active}
Enzyme or catalyst: RhoA/GTP {active} [plasma membrane]
Where:
  ROCK1-ROCK2 = any of ROCK2, ROCK1
  ROCK1-ROCK2 {active} = any of ROCK2, ROCK1
  RhoA/GTP {active} = complex of GTP, RHOA
References, PMID: 18559669, 8641286, 9482732, 18303050
Followed by: step 4, step 17, step 8, step 18, step 2, step 19, step 11, step 12, step 14, step 15, step 20

Reaction 2
LIMK1-LIMK2 → LIMK1-LIMK2 {active}
Enzyme or catalyst: ROCK1-ROCK2 {active}
Where:
  LIMK1-LIMK2 = any of LIMK2, LIMK1
  LIMK1-LIMK2 {active} = any of LIMK2, LIMK1
References, PMID: 15866889, 12034774, 11018042
Followed by: step 3

Reaction 3
cofilin (CFL1) {active} → cofilin (CFL1) {inactive, phosphorylated residue}
Enzyme or catalyst: LIMK1-LIMK2 {active}
References, PMID: 15866889, 12034774, 11018042
Followed by: step 28, actin filament depolymerization

Reaction 4
MKK4 (MAP2K4) → MKK4 (MAP2K4) {active, O-phospho-L-serine at 257, O-phospho-L-threonine at 261}
Enzyme or catalyst: ROCK1-ROCK2 {active}
References, PMID: 15068801
Followed by: step 5

Reaction 5
Jnk1 (MAPK8) → Jnk1 (MAPK8) {active, O-phospho-L-threonine at 183, O4'-phospho-L-tyrosine at 185}
Enzyme or catalyst: MKK4 (MAP2K4) {active, O-phospho-L-serine at 257, O-phospho-L-threonine at 261}
References, PMID: 15068801
Followed by: step 6, step 7

Reaction 6
Jun → Jun {active, O-phospho-L-serine at 63, O-phospho-L-serine at 73}
Location: nucleus
Enzyme or catalyst: Jnk1 (MAPK8) {active, O-phospho-L-threonine at 183, O4'-phospho-L-tyrosine at 185}
References, PMID: 15068801
Followed by: step 25

Reaction 7
ATF2 → ATF2 {active, O-phospho-L-threonine at 69, O-phospho-L-threonine at 71} [nucleus]
Enzyme or catalyst: Jnk1 (MAPK8) {active, O-phospho-L-threonine at 183, O4'-phospho-L-tyrosine at 185}
References, PMID: 15068801, 9670022
Followed by: step 25

Reaction 8
PI5K Type 1 family → PI5K Type 1 family {active} [plasma membrane]
Enzyme or catalyst: ROCK1-ROCK2 {active}
Where:
  PI5K Type 1 family = any of PIP5K1C, PIP5K1A, PIP5K1B
  PI5K Type 1 family {active} = any of PIP5K1C, PIP5K1A, PIP5K1B
References, PMID: 11877391, 14681219, 9529607, 10744700
Followed by: step 9

Reaction 9
PI-4-P → PI-4-5-P2 [plasma membrane]
Enzyme or catalyst: PI5K Type 1 family {active} [plasma membrane]
References, PMID: 8632828, 10556088
Followed by: step 10

Reaction 10: Complex assembly
Vinculin (VCL) + Talin (TLN1) → Vinculin/Talin
Location: plasma membrane
Enzyme or catalyst: PI-4-5-P2
Where:
  Vinculin/Talin = complex of Vinculin (VCL), Talin (TLN1)
References, PMID: 8632828
Followed by: focal adhesion formation

Reaction 11
ERM family → ERM family {active}
Enzyme or catalyst: ROCK1-ROCK2 {active}
Where:
  ERM family = any of Moesin (MSN), Ezrin, Radixin (RDX)
  ERM family {active} = any of Moesin (MSN), Ezrin, Radixin (RDX)
References, PMID: 1643657, 9265657, 18941185, 8858161, 9456324
Followed by: focal adhesion formation

Reaction 12
myosin II complex {form 2} → myosin II complex {active}
Enzyme or catalyst: ROCK1-ROCK2 {active}
Where:
  myosin II complex {form 2} = complex of MYL2
  myosin II complex {active} = complex of MYL2 {phosphorylated residue}
References, PMID: 19625450, 8702756
Followed by: step 13

Reaction 13
myosin II complex {active} → myosin II complex {form 2}
Enzyme or catalyst: myosin phosphatase complex {active}
Where:
  myosin phosphatase complex {active} = complex of MYPT1 (PPP1R12A)
References, PMID: 8662509
Followed by: step 12

Reaction 14
NHE1 (SLC9A1) → NHE1 (SLC9A1) {active}
Enzyme or catalyst: ROCK1-ROCK2 {active}
References, PMID: 9707430
Followed by: cell adhesion mediated by integrin

Reaction 15: Complex assembly
PKC zeta/Par3/Par6/CDC42/GTP → PKC zeta/Par6/CDC42/GTP + PAR3 (F2RL2) {O-phospho-L-threonine at 833}
Enzyme or catalyst: ROCK1-ROCK2 {active}
Where:
  PKC zeta/Par3/Par6/CDC42/GTP = complex of CDC42, PAR3 (F2RL2), PKC zeta (PRKCZ) {active}, Par6 (PARD6A), GTP
  PKC zeta/Par6/CDC42/GTP = complex of PKC zeta (PRKCZ) {active}, GTP, CDC42, Par6 (PARD6A)
References, PMID: 18267089
Followed by: step 16

Reaction 16
Inhibited by: PKC zeta/Par6/CDC42/GTP
References, PMID: 18267089

Reaction 17
myosin phosphatase complex {active} → myosin phosphatase complex {inactive}
Enzyme or catalyst: ROCK1-ROCK2 {active}
Where:
  myosin phosphatase complex {inactive} = complex of MYPT1 (PPP1R12A) {phosphorylated residue}
References, PMID: 8662509

Reaction 18
NHE3 (SLC9A3) → NHE3 (SLC9A3) {active}
Enzyme or catalyst: ROCK1-ROCK2 {active}
References, PMID: 10893221

Reaction 19
PTEN → PTEN {active}
Enzyme or catalyst: ROCK1-ROCK2 {active}
References, PMID: 15793569

Reaction 20
Endophilin (SH3GL2) → Endophilin (SH3GL2) {O-phospho-L-threonine at 14}
Enzyme or catalyst: ROCK1-ROCK2 {active}
References, PMID: 16164598

Reaction 21
PKN (PKN1) → PKN (PKN1) {active}
Enzyme or catalyst: RhoA/GTP {active} [plasma membrane]
References, PMID: 11238375, 9482732, 16427251
Followed by: step 22

Reaction 22
MKK3-MKK6 → MKK3-MKK6-active (MAP2K3) {active}
Enzyme or catalyst: PKN (PKN1) {active}
Where:
  MKK3-MKK6 = any of MKK3 (MAP2K3), MKK6 (MAP2K6)
  MKK3-MKK6-active (MAP2K3) {active} = any of MKK3 (MAP2K3) {O-phospho-L-serine at 218, O-phospho-L-threonine at 222}, MKK6 (MAP2K6) {O-phospho-L-serine at 207, O-phospho-L-threonine at 211}
References, PMID: 11238375
Followed by: step 23

Reaction 23
p38 gamma (MAPK12) → p38 gamma (MAPK12) {active, O-phospho-L-threonine at 183, O4'-phospho-L-tyrosine at 185}
Enzyme or catalyst: MKK3-MKK6-active (MAP2K3) {active}
References, PMID: 11238375
Followed by: step 24

Reaction 24
ATF2 → ATF2 {active, O-phospho-L-threonine at 69, O-phospho-L-threonine at 71} [nucleus]
Enzyme or catalyst: p38 gamma (MAPK12) {active, O-phospho-L-threonine at 183, O4'-phospho-L-tyrosine at 185}
References, PMID: 11238375
Followed by: step 25

Reaction 25: Complex assembly
ATF2 {active, O-phospho-L-threonine at 69, O-phospho-L-threonine at 71} + Jun {active, O-phospho-L-serine at 63, O-phospho-L-serine at 73} → ATF2/JUN {active, form 1}
Location: nucleus
Where:
  ATF2/JUN {active, form 1} = complex of Jun {O-phospho-L-serine at 63, O-phospho-L-serine at 73}, ATF2 {O-phospho-L-threonine at 69, O-phospho-L-threonine at 71}
References, PMID: 15068801
Followed by: step 26

Reaction 26: Gene expression
Product: Jun
Positive regulators: ATF2/JUN {active, form 1} [nucleus]
References, PMID: 15068801

Reaction 27
Dia (DIAPH1) → Dia (DIAPH1) {active}
Enzyme or catalyst: RhoA/GTP {active} [plasma membrane]
References, PMID: 12034774, 15866170, 10436006, 9482732, 11278519
Followed by: step 28

Reaction 28: Complex assembly
Actin/MAL → Actin (ACTA1) + MAL (MRTFA) [nucleus]
Enzyme or catalyst: Dia (DIAPH1) {active} | cofilin (CFL1) {inactive, phosphorylated residue}
Where:
  Actin/MAL = complex of Actin (ACTA1), MAL (MRTFA)
References, PMID: 10428028, 18025109, 12429848, 12034774, 12732141, 17588931
Followed by: step 29

Reaction 29: Complex assembly
2 MAL (MRTFA) [nucleus] → MAL(dimer)
Where:
  MAL(dimer) = complex of 2 MAL (MRTFA)
References, PMID: 12600823, 16705166, 12732141, 17588931
Followed by: step 30, step 35

Reaction 30: Complex assembly
SRF(dimer) [nucleus] + MAL(dimer) → SRF(dimer)/MAL(dimer) {active} [nucleus]
Where:
  SRF(dimer) = complex of 2 SRF
  SRF(dimer)/MAL(dimer) {active} = complex of 2 SRF, 2 MAL (MRTFA)
References, PMID: 16705166, 12732141, 17588931
Followed by: step 31, step 32, step 33, step 34

Reaction 31: Gene expression
Product: Vinculin (VCL)
Positive regulators: SRF(dimer)/MAL(dimer) {active} [nucleus]
References, PMID: 10428028, 12732141, 11342553

Reaction 32: Gene expression
Product: Fos
Positive regulators: SRF(dimer)/MAL(dimer) {active} [nucleus]
References, PMID: 15068801, 9351440, 9294169, 9710582, 7600583, 15170389

Reaction 33: Gene expression
Product: SRF
Positive regulators: SRF(dimer)/MAL(dimer) {active} [nucleus]
References, PMID: 12732141, 7600583, 11342553

Reaction 34: Gene expression
Product: CYR61 (CCN1)
Positive regulators: SRF(dimer)/MAL(dimer) {active} [nucleus]
References, PMID: 12899698, 12732141

Reaction 35: Complex assembly
SRF(dimer) [nucleus] + SCAI [nucleus] + MAL(dimer) → SRF(dimer)/MAL(dimer)/SCAI {active} [nucleus]
Where:
  SRF(dimer)/MAL(dimer)/SCAI {active} = complex of SCAI, 2 SRF, 2 MAL (MRTFA)
References, PMID: 19350017
Followed by: step 36

Reaction 36: Gene expression
Product: beta1 integrin (ITGB1)
Positive regulators: SRF(dimer)/MAL(dimer)/SCAI {active} [nucleus]
References, PMID: 19350017

Reaction 37
Citron-N → Citron-N {active}
Enzyme or catalyst: RhoA/GTP {active} [plasma membrane]
References, PMID: 14595335, 18309323
Followed by: Golgi organization

Reaction 38
Citron → Citron {active}
Enzyme or catalyst: RhoA/GTP {active} [plasma membrane]
References, PMID: 12802051, 9697773
Followed by: step 39

Reaction 39
MYL2 → MYL2 {active, phosphorylated residue}
Enzyme or catalyst: Citron {active}
References, PMID: 12802051

Reaction 40
PKN2 → PKN2 {active}
Enzyme or catalyst: RhoA/GTP {active} [plasma membrane]
References, PMID: 9121475
Followed by: actin cytoskeleton organization

Reaction 41
p27Kip1 (CDKN1B) → p27Kip1 (CDKN1B) {phosphorylated residue}
Enzyme or catalyst: RhoA/GTP {active} [plasma membrane]
References, PMID: 9920882

Reaction 42
PLD1-2 → PLD1-2 {active}
Enzyme or catalyst: RhoA/GTP {active} [plasma membrane]
Where:
  PLD1-2 = any of PLD2, PLD1
  PLD1-2 {active} = any of PLD2, PLD1
References, PMID: 7929302, 10037681

Participating genes (45): ACTA1, ATF2, CCN1, CDC42, CDKN1B, CFL1, CIT, DIAPH1, EZR, F2RL2, FOS, ITGB1, JUN, LIMK1, LIMK2, MAP2K3, MAP2K4, MAP2K6, MAPK12, MAPK8, MRTFA, MSN, MYL2, PARD6A, PIP5K1A, PIP5K1B, PIP5K1C, PKN1, PKN2, PLD1, PLD2, PPP1R12A, PRKCZ, PTEN, RDX, RHOA, ROCK1, ROCK2, SCAI, SH3GL2, SLC9A1, SLC9A3, SRF, TLN1, VCL